# Galc (Galactocerebrosidase, P54818), Mus musculus

Lipid metabolism enzyme curated in SwissLipids (SLP:000001418). Curated reactions: 1.

1. H2O + a beta-D-galactosylceramide => N-acyl-sphingoid base + D-galactose (RHEA:43413)